MNXR142595: methanol:ferricytochrome-c oxidoreductase

Reaction: formaldehyde + 2 H(+) + 2 Cytochrome c2 = methanol + 2 Cytochrome c3
Mass and charge balanced.
EC numbers: 1.1.2.7 (methanol dehydrogenase (cytochrome c))

The same reaction in each source database:
- ModelSEED rxn14207 (methanol:ferricytochrome-c oxidoreductase; R01146; methanol dehydrogenase): 2 Cytochrome c3+ + Methanol = Formaldehyde + 2 H+ + 2 Cytochrome c2+
